A KEGG ortholog group

Pathways:
* Meiosis - yeast (map04113)
* Autophagy - yeast (map04138)
* Longevity regulating pathway - multiple species (map04213)

Functional classification:
* KEGG Orthology (KO) > Brite Hierarchies > Protein families: metabolism > Protein kinases
* Enzymes > 2. Transferases > 2.7  Transferring phosphorus-containing groups > 2.7.11  Protein-serine/threonine kinases > 2.7.11.36  MASTL-subfamily protein kinase
* Protein kinases > Serine/threonine kinases: AGC group > MAST family [OT]

Name of this ortholog: serine/threonine-protein kinase RIM15
KEGG ortholog K12767
Symbol: RIM15
EC: 2.7.11.36

Genes in model organisms:
* Saccharomyces cerevisiae (budding yeast): RIM15
* Schizosaccharomyces pombe (fission yeast): cek1, ppk18

Cross-references:
* COG: COG0515

References:
* Kassir Y et al. Transcriptional regulation of meiosis in budding yeast. Int Rev Cytol 224:111-71 (2003) doi:10.1016/S0074-7696(05)24004-4
* Wanke V et al. Regulation of G0 entry by the Pho80-Pho85 cyclin-CDK complex. EMBO J 24:4271-8 (2005) doi:10.1038/sj.emboj.7600889
